Pathway figure: Methionine metabolism in vivo
Paper: Methionine metabolism in human pregnancy. Jaividhya Dasarathy, et al. Am J Clin Nutr. 2010 Feb;91(2):357-365. PMC2806892, F1
Candidate Homo sapiens genes, from OCR of the figure and alias matching: HLA-DRB1, BHMT, HEY, CBS

Caption: Methionine metabolism in vivo. Methionine, released into the amino acid pool as a result of protein breakdown, is converted to S-adenosylmethionine (SAM), the universal methyl donor. After loss of the methyl group in various methyltransferase reactions, SAM is converted to S-adenosylhomocysteine (SAH), which in turn is converted to homocysteine (Hcy) via a reversible reaction. Homocysteine can be remethylated either by methionine synthase (MS) or by betaine-homocysteine methyltransferase (BHMT) to methionine and thus complete the methionine cycle. Homocysteine may also be metabolized via the transsulfuration pathway to form cystathionine, cysteine, and other downstream products. Also shown is the fate of [1-13C]methionine and [C2H3]methionine tracers. As shown, the [C2H3] tracer is lost in the methyltransferase reactions, so that homocysteine will only be labeled with 13C, which is lost when 13CO2 is formed during the conversion of α-ketobutyrate to propionyl coenzyme A (CoA). During fasting, the rate of appearance of methionine measured by [1-13C]methionine tracer represents methionine entering the amino acid pool due to protein breakdown, whereas that measured by [C2H3]tracer includes protein breakdown plus that formed from methylation of homocysteine. CβS, cystathionine β synthase; CγL, cystathionine γ lyase; GSH, glutathione; DMG, dimethylglycine; THF, tetrahydrofolate.
